Reaction: beta-D-Galactose 1-phosphate <-> D-Galactose 6-phosphate (SABIO-RK)

Escherichia coli: beta-phosphoglucomutase (EC 5.4.2.6), ycjU (P77366). Source: Discovery of a Kojibiose Phosphorylase in Escherichia coli K-12 (PMID 29684280).
  beta-D-Galactose 1-phosphate => D-Galactose 6-phosphate; activated by alpha-D-Glucose 1,6-bisphosphate; recombinant; 30 °C; concentration(alpha-D-Glucose 1,6-bisphosphate) 0.0001 M, kcat 0.47 ± 0.09 s^-1, concentration(beta-D-Galactose 1-phosphate) 0.002 M, Keq 29 ± 2, concentration(unknown compound) 1e-06 M